Regulator: 1-methyl-3,6-dihydro-2H-pyridine-5-carboxylic acid prop-2-ynyl ester
Type: chemical
Organism: Homo sapiens
Identifier: CHEBI:92418

Targets:
- 1-methyl-3,6-dihydro-2H-pyridine-5-carboxylic acid prop-2-ynyl ester (chemical) up-regulates the activity of CHRM1 by chemical activation. PMID 9224827
- 1-methyl-3,6-dihydro-2H-pyridine-5-carboxylic acid prop-2-ynyl ester (chemical) up-regulates the activity of CHRM2 by chemical activation. PMID 9224827
- 1-methyl-3,6-dihydro-2H-pyridine-5-carboxylic acid prop-2-ynyl ester (chemical) up-regulates the activity of CHRM3 by chemical activation. PMID 9224827
- 1-methyl-3,6-dihydro-2H-pyridine-5-carboxylic acid prop-2-ynyl ester (chemical) up-regulates the activity of CHRM4 by chemical activation. PMID 9224827